C1a-C3a:*-*:C4a-C3a; C4a-C3a:O4a-*:C1a-C3a
KEGG reaction class RC01346 (atom-type changes at the reaction centre, the different atoms and the matched atoms)

Substrate-product pairs
* Acetaldehyde / Acetylene

Reactions
* Acetaldehyde <=> Acetylene + H2O (R05380)

Pathways
* Chloroalkane and chloroalkene degradation (rn00625)
* Microbial metabolism in diverse environments (rn01120)

Orthologs
* acetylene hydratase [EC:4.2.1.112] (K20625)
